# Steroid hormone biosynthesis (part 1 of 2)
KEGG reference pathway map00140
Class: Metabolism > Lipid metabolism

Steroid hormones derived from cholesterol are a class of biologically active compounds in vertebrates. The cholesterol side-chain cleavage enzyme CYP11A1 catalyzes conversion of cholesterol, a C27 compound, to the first C21 steroid, pregnenolone, which is converted by a bifunctional enzyme complex to the gestagen hormone, progesterone. Pregnenolone and progesterone are the starting materials for the three groups of steroids: C21 steroids of glucocorticoids and mineralocorticoids, C19 steroids of androgens, and C18 steroids of estrogens. (i) Progesterone is converted by hydroxylations at carbons 21 and 11 to corticosterone, which is further modified by hydroxylation and oxydoreduction at carbon 18 to yield aldosterone, a mineralcorticoid. Cortisol, the main glucocorticoid, is formed from 17alpha-hydroxyprogesterone with 11-deoxycortisol as an intermediate. (ii) Male hormone testosterone is formed from pregnenolone by two pathways, delta5 pathway via dehydroepiandrosterone and delta4 pathway via androstenedione. The enzyme CYP17A1 is responsible for the 17,20 lyase and 17alpha-hydroxylase activities in respective pathways. (iii) Female hormones estrone and estradiol are formed from testosterone and 4-androstene-3,17-dione by oxidative removal of the C19 methyl group and subsequent aromatization of ring A. In addition to these three groups, recent studies show that there is another group, termed neurosteroids, synthesized in the brain rather than the peripheral endocrine gland.

C19-Steroid hormone biosynthesis (androgen backdoor pathway), pregnenolone => androsterone => dihydrotestosterone (module M00977)
(1) Pregnenolone => 17alpha-Hydroxypregnenolone. Reaction R03783: Pregnenolone + [Reduced NADPH---hemoprotein reductase] + Oxygen <=> 17alpha-Hydroxypregnenolone + [Oxidized NADPH---hemoprotein reductase] + H2O [EC 1.14.14.19]. Catalysed by steroid 17alpha-monooxygenase / 17alpha-hydroxyprogesterone deacetylase (CYP17A, K00512). Genes: human CYP17A1.
(2) 17alpha-Hydroxypregnenolone <=> 17alpha-Hydroxyprogesterone. Reaction R03327: 17alpha-Hydroxypregnenolone + NAD+ <=> 17alpha-Hydroxyprogesterone + NADH + H+ [EC 1.1.1.145, 5.3.3.1]. Catalysed by 3beta-hydroxy-Delta5-steroid dehydrogenase / steroid Delta-isomerase (HSD3B, K00070). Genes: human HSD3B1, HSD3B2.
(3) 17alpha-Hydroxyprogesterone => 5alpha-Pregnan-17alpha-ol-3,20-dione. Reaction R13215: 5alpha-Pregnan-17alpha-ol-3,20-dione + NADP+ <=> 17alpha-Hydroxyprogesterone + NADPH + H+ [EC 1.3.1.22]. Catalysed by 3-oxo-5-alpha-steroid 4-dehydrogenase 1 (SRD5A1, K12343). Genes: human SRD5A1.
(4) 5alpha-Pregnan-17alpha-ol-3,20-dione => 5alpha-Pregnane-3alpha,17alpha-diol-20-one. Reaction R13216: 5alpha-Pregnan-17alpha-ol-3,20-dione + NADH + H+ <=> 5alpha-Pregnane-3alpha,17alpha-diol-20-one + NAD+ [EC 1.1.1.239, 1.1.1.357]. Catalysed by 3alpha-hydroxysteroid 3-dehydrogenase / chlordecone reductase (AKR1C4, K00037); 3alpha-hydroxysteroid 3-dehydrogenase (AKR1C2, K00089); 17beta-estradiol 17-dehydrogenase / all-trans-retinol dehydrogenase (NAD+) / 3alpha(17beta)-hydroxysteroid dehydrogenase (NAD+) (HSD17B6, K13369). Genes: human AKR1C4, AKR1C1, AKR1C2, HSD17B6. Alternatively: Reaction R13217: 5alpha-Pregnan-17alpha-ol-3,20-dione + NADPH + H+ <=> 5alpha-Pregnane-3alpha,17alpha-diol-20-one + NADP+ [EC 1.1.1.357]. Catalysed by 3alpha-hydroxysteroid 3-dehydrogenase / chlordecone reductase (AKR1C4, K00037); 3alpha-hydroxysteroid 3-dehydrogenase (AKR1C2, K00089). Genes: human AKR1C4, AKR1C1, AKR1C2.
(5) 5alpha-Pregnane-3alpha,17alpha-diol-20-one => Androsterone. Reaction R13218: 5alpha-Pregnane-3alpha,17alpha-diol-20-one + [Reduced NADPH---hemoprotein reductase] + Oxygen <=> Androsterone + Acetate + [Oxidized NADPH---hemoprotein reductase] + H2O [EC 1.14.14.32]. Catalysed by steroid 17alpha-monooxygenase / 17alpha-hydroxyprogesterone deacetylase (CYP17A, K00512). Genes: human CYP17A1.
(6) Androsterone => Androstan-3alpha,17beta-diol. Reaction R13039: Androstan-3alpha,17beta-diol + NAD+ <=> Androsterone + NADH + H+ [EC 1.1.1.51, 1.1.1.-]. Catalysed by aldo-keto reductase family 1 member C3 (AKR1C3, K04119); hydroxysteroid 17beta dehydrogenase 11 (HSD17B11, K25779). Genes: human AKR1C8, AKR1C3, HSD17B11. Alternatively: Reaction R13219: Androsterone + NADPH + H+ <=> Androstan-3alpha,17beta-diol + NADP+ [EC 1.1.1.51, 1.1.1.64]. Catalysed by aldo-keto reductase family 1 member C3 (AKR1C3, K04119); testosterone 17beta-dehydrogenase (NADP+) (HSD17B3, K10207). Genes: human AKR1C8, AKR1C3, HSD17B3.
(7) Androstan-3alpha,17beta-diol => Dihydrotestosterone. Reaction R04330: Androstan-3alpha,17beta-diol + NAD+ <=> Dihydrotestosterone + NADH + H+ [EC 1.1.1.239, 1.1.1.357, 1.1.1.53, 1.1.1.-]. Catalysed by 3alpha-hydroxysteroid 3-dehydrogenase (AKR1C2, K00089); 17beta-estradiol 17-dehydrogenase / all-trans-retinol dehydrogenase (NAD+) / 3alpha(17beta)-hydroxysteroid dehydrogenase (NAD+) (HSD17B6, K13369); 11-cis-retinol dehydrogenase / 3alpha-hydroxysteroid dehydrogenase (RDH5, K00061); retinol dehydrogenase / 3alpha-hydroxysteroid dehydrogenase (DHRS9, K11149). Genes: human AKR1C1, AKR1C2, HSD17B6, RDH5, DHRS9. Alternatively: Reaction R08963: Androstan-3alpha,17beta-diol + NADP+ <=> Dihydrotestosterone + NADPH + H+ [EC 1.1.1.357, 1.1.1.50]. Catalysed by 3alpha-hydroxysteroid 3-dehydrogenase / chlordecone reductase (AKR1C4, K00037); 3alpha-hydroxysteroid 3-dehydrogenase (AKR1C2, K00089). Genes: human AKR1C4, AKR1C1, AKR1C2.

Steroid hormone biosynthesis, cholesterol => pregnenolone => progesterone (module M00107)
(1) Cholesterol => 20alpha-Hydroxycholesterol. Reaction R01454: Cholesterol + Oxygen + 2 H+ + 2 Reduced adrenal ferredoxin <=> 20alpha-Hydroxycholesterol + H2O + 2 Oxidized adrenal ferredoxin [EC 1.14.15.6]. Catalysed by cholesterol monooxygenase (side-chain-cleaving) (CYP11A, K00498). Genes: human CYP11A1.
(2) 20alpha-Hydroxycholesterol => 20alpha,22beta-Dihydroxycholesterol. Reaction R04854: 20alpha-Hydroxycholesterol + Oxygen + 2 Reduced adrenal ferredoxin + 2 H+ <=> 20alpha,22beta-Dihydroxycholesterol + H2O + 2 Oxidized adrenal ferredoxin [EC 1.14.15.6]. Catalysed by cholesterol monooxygenase (side-chain-cleaving) (CYP11A, K00498). Genes: human CYP11A1.
(3) From the substrate of step 1: Cholesterol => 22(R)-Hydroxycholesterol. Reaction R02723: Cholesterol + Oxygen + 2 Reduced adrenal ferredoxin + 2 H+ <=> 22(R)-Hydroxycholesterol + H2O + 2 Oxidized adrenal ferredoxin [EC 1.14.15.6]. Catalysed by cholesterol monooxygenase (side-chain-cleaving) (CYP11A, K00498). Genes: human CYP11A1.
(4) 22(R)-Hydroxycholesterol => 20alpha,22beta-Dihydroxycholesterol. Reaction R04855: 22(R)-Hydroxycholesterol + Oxygen + 2 Reduced adrenal ferredoxin + 2 H+ <=> 20alpha,22beta-Dihydroxycholesterol + H2O + 2 Oxidized adrenal ferredoxin [EC 1.14.15.6]. Catalysed by cholesterol monooxygenase (side-chain-cleaving) (CYP11A, K00498). Genes: human CYP11A1.
(5) 20alpha,22beta-Dihydroxycholesterol => Pregnenolone. Reaction R03933: 20alpha,22beta-Dihydroxycholesterol + Oxygen + 2 Reduced adrenal ferredoxin + 2 H+ <=> 4-Methylpentanal + Pregnenolone + 2 H2O + 2 Oxidized adrenal ferredoxin [EC 1.14.15.6]. Catalysed by cholesterol monooxygenase (side-chain-cleaving) (CYP11A, K00498). Genes: human CYP11A1.
(6) Pregnenolone <=> Progesterone. Reaction R02216: Pregnenolone + NAD+ <=> Progesterone + NADH + H+ [EC 1.1.1.145, 5.3.3.1]. Catalysed by 3beta-hydroxy-Delta5-steroid dehydrogenase / steroid Delta-isomerase (HSD3B, K00070). Genes: human HSD3B1, HSD3B2.

C19/C18-Steroid hormone biosynthesis, pregnenolone => androstenedione => estrone (module M00110)
(1) Pregnenolone => 17alpha-Hydroxypregnenolone. Reaction R03783 (CYP17A), as in step 1 of module M00977.
(2) 17alpha-Hydroxypregnenolone => Dehydroepiandrosterone. Reaction R08517: 17alpha-Hydroxypregnenolone + [Reduced NADPH---hemoprotein reductase] + Oxygen <=> Dehydroepiandrosterone + Acetate + [Oxidized NADPH---hemoprotein reductase] + H2O [EC 1.14.14.32]. Catalysed by steroid 17alpha-monooxygenase / 17alpha-hydroxyprogesterone deacetylase (CYP17A, K00512). Genes: human CYP17A1.
(3) Dehydroepiandrosterone => Androstenedione. Reaction R01837: Dehydroepiandrosterone + NAD+ <=> Androstenedione + NADH + H+ [EC 1.1.1.145, 5.3.3.1]. Catalysed by 3beta-hydroxy-Delta5-steroid dehydrogenase / steroid Delta-isomerase (HSD3B, K00070). Genes: human HSD3B1, HSD3B2.
(4) Androstenedione => 19-Hydroxyandrost-4-ene-3,17-dione. Reaction R01840: Androstenedione + [Reduced NADPH---hemoprotein reductase] + Oxygen <=> 19-Hydroxyandrost-4-ene-3,17-dione + [Oxidized NADPH---hemoprotein reductase] + H2O [EC 1.14.14.14]. Catalysed by aromatase (CYP19A, K07434). Genes: human CYP19A1.
(5) 19-Hydroxyandrost-4-ene-3,17-dione => 19-Oxoandrost-4-ene-3,17-dione. Reaction R04759: 19-Hydroxyandrost-4-ene-3,17-dione + [Reduced NADPH---hemoprotein reductase] + Oxygen <=> 19-Oxoandrost-4-ene-3,17-dione + [Oxidized NADPH---hemoprotein reductase] + 2 H2O [EC 1.14.14.14]. Catalysed by aromatase (CYP19A, K07434). Genes: human CYP19A1.
(6) 19-Oxoandrost-4-ene-3,17-dione => Estrone. Reaction R02351: 19-Oxoandrost-4-ene-3,17-dione + Oxygen + [Reduced NADPH---hemoprotein reductase] <=> Estrone + Formate + [Oxidized NADPH---hemoprotein reductase] + H2O [EC 1.14.14.14]. Catalysed by aromatase (CYP19A, K07434). Genes: human CYP19A1.

C19-Steroid hormone biosynthesis, pregnenolone => testosterone => dihydrotestosterone (module M00976)
(1) Pregnenolone => 17alpha-Hydroxypregnenolone. Reaction R03783 (CYP17A), as in step 1 of module M00977.
(2) 17alpha-Hydroxypregnenolone => Dehydroepiandrosterone. Reaction R08517 (CYP17A), as in step 2 of module M00110.
(3) Dehydroepiandrosterone => Androstenedione. Reaction R01837 (HSD3B), as in step 3 of module M00110.
(4) Androstenedione <=> Testosterone. Reaction R01836: Testosterone + NAD+ <=> Androstenedione + NADH + H+ [EC 1.1.1.239, 1.1.1.51]. Catalysed by aldo-keto reductase family 1 member C3 (AKR1C3, K04119); 17beta-estradiol 17-dehydrogenase / 3alpha(17beta)-hydroxysteroid dehydrogenase (NAD+) (HSD17B2, K13368); 17beta-estradiol 17-dehydrogenase / all-trans-retinol dehydrogenase (NAD+) / 3alpha(17beta)-hydroxysteroid dehydrogenase (NAD+) (HSD17B6, K13369); 17beta-estradiol 17-dehydrogenase / 3alpha(17beta)-hydroxysteroid dehydrogenase (NAD+) / 3-oxoacyl-[acyl-carrier protein] reductase alpha subunit (HSD17B8, K13370). Genes: human AKR1C8, AKR1C3, HSD17B2, HSD17B6, HSD17B8. Alternatively: Reaction R01838: Testosterone + NADP+ <=> Androstenedione + NADPH + H+ [EC 1.1.1.51, 1.1.1.64]. Catalysed by aldo-keto reductase family 1 member C3 (AKR1C3, K04119); testosterone 17beta-dehydrogenase (NADP+) (HSD17B3, K10207). Genes: human AKR1C8, AKR1C3, HSD17B3.
(5) Testosterone => Dihydrotestosterone. Reaction R02497: Dihydrotestosterone + NADP+ <=> Testosterone + NADPH + H+ [EC 1.3.1.22]. Catalysed by 3-oxo-5-alpha-steroid 4-dehydrogenase 1 (SRD5A1, K12343); 3-oxo-5-alpha-steroid 4-dehydrogenase 2 (SRD5A2, K12344); 3-oxo-5-alpha-steroid 4-dehydrogenase 3 / polyprenol reductase (SRD5A3, K12345). Genes: human SRD5A1, SRD5A2, SRD5A3; budding yeast DFG10; Arabidopsis AT1G72590, AT2G16530.

C21-Steroid hormone biosynthesis, progesterone => corticosterone/aldosterone (module M00108)
(1) Progesterone => 11-Deoxycorticosterone. Reaction R02213: Progesterone + [Reduced NADPH---hemoprotein reductase] + Oxygen <=> 11-Deoxycorticosterone + [Oxidized NADPH---hemoprotein reductase] + H2O [EC 1.14.14.16]. Catalysed by steroid 21-monooxygenase (CYP21A, K00513). Genes: human CYP21A2.
(2) 11-Deoxycorticosterone => Corticosterone. Reaction R03851: 11-Deoxycorticosterone + 2 Reduced ferredoxin + Oxygen + 2 H+ <=> Corticosterone + 2 Oxidized ferredoxin + H2O [EC 1.14.15.4]. Catalysed by steroid 11beta-monooxygenase (CYP11B1, K00497); steroid 11beta-monooxygenase / corticosterone 18-monooxygenase (CYP11B2, K07433). Genes: human CYP11B1, CYP11B2.
(3) Corticosterone => 18-Hydroxycorticosterone. Reaction R03262: Corticosterone + 2 Reduced adrenal ferredoxin + Oxygen + 2 H+ <=> 18-Hydroxycorticosterone + 2 Oxidized adrenal ferredoxin + H2O [EC 1.14.15.4, 1.14.15.5]. Catalysed by steroid 11beta-monooxygenase / corticosterone 18-monooxygenase (CYP11B2, K07433). Genes: human CYP11B2.
(4) 18-Hydroxycorticosterone => Aldosterone. Reaction R03263: 18-Hydroxycorticosterone + Reduced adrenal ferredoxin + Oxygen <=> Aldosterone + Oxidized adrenal ferredoxin + 2 H2O [EC 1.14.15.4, 1.14.15.5]. Catalysed by steroid 11beta-monooxygenase / corticosterone 18-monooxygenase (CYP11B2, K07433). Genes: human CYP11B2.

C21-Steroid hormone biosynthesis, progesterone => cortisol/cortisone (module M00109)
(1) Progesterone => 17alpha-Hydroxyprogesterone. Reaction R02211: Progesterone + [Reduced NADPH---hemoprotein reductase] + Oxygen <=> 17alpha-Hydroxyprogesterone + [Oxidized NADPH---hemoprotein reductase] + H2O [EC 1.14.14.19]. Catalysed by steroid 17alpha-monooxygenase / 17alpha-hydroxyprogesterone deacetylase (CYP17A, K00512). Genes: human CYP17A1.
(2) 17alpha-Hydroxyprogesterone => 11-Deoxycortisol. Reaction R03326: 17alpha-Hydroxyprogesterone + [Reduced NADPH---hemoprotein reductase] + Oxygen <=> 11-Deoxycortisol + [Oxidized NADPH---hemoprotein reductase] + H2O [EC 1.14.14.16]. Catalysed by steroid 21-monooxygenase (CYP21A, K00513). Genes: human CYP21A2.
(3) 11-Deoxycortisol => Cortisol. Reaction R02843: 11-Deoxycortisol + 2 Reduced ferredoxin + Oxygen + 2 H+ <=> Cortisol + 2 Oxidized ferredoxin + H2O [EC 1.14.15.4]. Catalysed by steroid 11beta-monooxygenase (CYP11B1, K00497); steroid 11beta-monooxygenase / corticosterone 18-monooxygenase (CYP11B2, K07433). Genes: human CYP11B1, CYP11B2.
(4) Cortisol => Cortisone. Reaction R02834: Cortisol + NAD+ <=> Cortisone + NADH + H+ [EC 1.1.1.-]. Catalysed by corticosteroid 11-beta-dehydrogenase isozyme 2 (HSD11B2, K00071). Genes: human HSD11B2. Alternatively: Reaction R02836: Cortisol + NADP+ <=> Cortisone + NADPH + H+ [EC 1.1.1.146]. Catalysed by corticosteroid 11-beta-dehydrogenase isozyme 1 (HSD11B1, K15680). Genes: human HSD11B1, HSD11B1L.

Further reactions
* Pregnenolone => 21-Hydroxypregnenolone. Reaction R03784: Pregnenolone + [Reduced NADPH---hemoprotein reductase] + Oxygen <=> 21-Hydroxypregnenolone + [Oxidized NADPH---hemoprotein reductase] + H2O [EC 1.14.14.16]. Catalysed by steroid 21-monooxygenase (CYP21A, K00513). Genes: human CYP21A2.
* 21-Hydroxypregnenolone => 11-Deoxycorticosterone. Reaction R04163: 21-Hydroxypregnenolone + NAD+ <=> 11-Deoxycorticosterone + NADH + H+ [EC 1.1.1.145, 5.3.3.1]. Catalysed by 3beta-hydroxy-Delta5-steroid dehydrogenase / steroid Delta-isomerase (HSD3B, K00070). Genes: human HSD3B1, HSD3B2.
* 11-Deoxycorticosterone => 5alpha-Dihydrodeoxycorticosterone. Reaction R08954: 11-Deoxycorticosterone + NADPH + H+ <=> 5alpha-Dihydrodeoxycorticosterone + NADP+ [EC 1.3.1.22]. Catalysed by 3-oxo-5-alpha-steroid 4-dehydrogenase 1 (SRD5A1, K12343); 3-oxo-5-alpha-steroid 4-dehydrogenase 2 (SRD5A2, K12344); 3-oxo-5-alpha-steroid 4-dehydrogenase 3 / polyprenol reductase (SRD5A3, K12345). Genes: human SRD5A1, SRD5A2, SRD5A3; budding yeast DFG10; Arabidopsis AT1G72590, AT2G16530.
* 5alpha-Dihydrodeoxycorticosterone => Allotetrahydrodeoxycorticosterone. Reaction R08955: 5alpha-Dihydrodeoxycorticosterone + NADPH + H+ <=> Allotetrahydrodeoxycorticosterone + NADP+ [EC 1.1.1.213]. Catalysed by 3alpha-hydroxysteroid 3-dehydrogenase (AKR1C2, K00089); aldo-keto reductase family 1 member C3 (AKR1C3, K04119). Genes: human AKR1C1, AKR1C2, AKR1C8, AKR1C3.
* Pregnenolone => 3beta-Hydroxypregn-5-en-20-one sulfate. Reaction R08942: Pregnenolone + Sulfate <=> 3beta-Hydroxypregn-5-en-20-one sulfate + H2O [EC 3.1.6.2]. Catalysed by steryl-sulfatase (STS, K01131). Genes: human STS.
* Pregnenolone => 7alpha-Hydroxypregnenolone. Reaction R08943: Pregnenolone + NADPH + H+ + Oxygen <=> 7alpha-Hydroxypregnenolone + NADP+ + H2O [EC 1.14.14.29]. Catalysed by 25/26-hydroxycholesterol 7alpha-hydroxylase (CYP7B, K07430). Genes: human CYP7B1.
* Pregnenolone => 3beta-Hydroxypregn-5-en-20-one sulfate. Reaction R08978: Pregnenolone + 3'-Phosphoadenylyl sulfate <=> 3beta-Hydroxypregn-5-en-20-one sulfate + Adenosine 3',5'-bisphosphate [EC 2.8.2.14, 2.8.2.2]. Catalysed by alcohol sulfotransferase (SULT2B, K01015). Genes: human SULT2B1.
* 17alpha-Hydroxypregnenolone => 17alpha,21-Dihydroxypregnenolone. Reaction R04675: 17alpha-Hydroxypregnenolone + [Reduced NADPH---hemoprotein reductase] + Oxygen <=> 17alpha,21-Dihydroxypregnenolone + [Oxidized NADPH---hemoprotein reductase] + H2O [EC 1.14.14.16]. Catalysed by steroid 21-monooxygenase (CYP21A, K00513). Genes: human CYP21A2.
* 17alpha,21-Dihydroxypregnenolone => 11-Deoxycortisol. Reaction R04849: 11-Deoxycortisol + H+ + NADH <=> 17alpha,21-Dihydroxypregnenolone + NAD+ [EC 1.1.1.145, 5.3.3.1]. Catalysed by 3beta-hydroxy-Delta5-steroid dehydrogenase / steroid Delta-isomerase (HSD3B, K00070). Genes: human HSD3B1, HSD3B2.
* 17alpha,21-Dihydroxypregnenolone => 11beta,17alpha,21-Trihydroxypregnenolone. Reaction R04850: 17alpha,21-Dihydroxypregnenolone + 2 Reduced ferredoxin + Oxygen + 2 H+ <=> 11beta,17alpha,21-Trihydroxypregnenolone + 2 Oxidized ferredoxin + H2O [EC 1.14.15.4]. Catalysed by steroid 11beta-monooxygenase (CYP11B1, K00497); steroid 11beta-monooxygenase / corticosterone 18-monooxygenase (CYP11B2, K07433). Genes: human CYP11B1, CYP11B2.
* 11beta,17alpha,21-Trihydroxypregnenolone => Cortisol. Reaction R02840: Cortisol + H+ + NADH <=> 11beta,17alpha,21-Trihydroxypregnenolone + NAD+ [EC 1.1.1.145, 5.3.3.1]. Catalysed by 3beta-hydroxy-Delta5-steroid dehydrogenase / steroid Delta-isomerase (HSD3B, K00070). Genes: human HSD3B1, HSD3B2.
* Cortisol => Dihydrocortisol. Reaction R02841: Dihydrocortisol + NADP+ <=> Cortisol + NADPH + H+ [EC 1.3.1.3]. Catalysed by 3-oxo-5-beta-steroid 4-dehydrogenase (AKR1D1, K00251). Genes: human AKR1D1.
* Dihydrocortisol => Urocortisol. Reaction R04832: Urocortisol + NAD+ <=> Dihydrocortisol + NADH + H+ [EC 1.1.1.50]. Catalysed by 3alpha-hydroxysteroid 3-dehydrogenase / chlordecone reductase (AKR1C4, K00037). Genes: human AKR1C4.
* Urocortisol => Cortol. Reaction R04834: Cortol + NAD+ <=> Urocortisol + NADH + H+ [EC 1.1.1.53]. Catalysed by 3alpha(or 20beta)-hydroxysteroid dehydrogenase (fabG3, K00038).
* Dihydrocortisol => Urocortisol. Reaction R04833: Urocortisol + NADP+ <=> Dihydrocortisol + NADPH + H+ [EC 1.1.1.50]. Catalysed by 3alpha-hydroxysteroid 3-dehydrogenase / chlordecone reductase (AKR1C4, K00037). Genes: human AKR1C4.
* Reaction R08995: Cortisol <=> 11beta-Hydroxyandrost-4-ene-3,17-dione.
* 11beta-Hydroxyandrost-4-ene-3,17-dione => Adrenosterone. Reaction R04758: 11beta-Hydroxyandrost-4-ene-3,17-dione + NADP+ <=> Adrenosterone + NADPH + H+ [EC 1.1.1.146]. Catalysed by corticosteroid 11-beta-dehydrogenase isozyme 1 (HSD11B1, K15680). Genes: human HSD11B1, HSD11B1L.
* 11beta-Hydroxyandrost-4-ene-3,17-dione => 11beta,17beta-Dihydroxy-4-androsten-3-one. Reaction R08945: 11beta,17beta-Dihydroxy-4-androsten-3-one + NAD+ <=> 11beta-Hydroxyandrost-4-ene-3,17-dione + NADH + H+ [EC 1.1.1.62]. Catalysed by 17beta-estradiol 17-dehydrogenase (HSD17B1, K00044); 17beta-estradiol 17-dehydrogenase / very-long-chain 3-oxoacyl-CoA reductase (HSD17B12, KAR, K10251); 17beta-estradiol 17-dehydrogenase / 3alpha(17beta)-hydroxysteroid dehydrogenase (NAD+) (HSD17B2, K13368); 17beta-estradiol 17-dehydrogenase / all-trans-retinol dehydrogenase (NAD+) / 3alpha(17beta)-hydroxysteroid dehydrogenase (NAD+) (HSD17B6, K13369); 17beta-estradiol 17-dehydrogenase / 3alpha(17beta)-hydroxysteroid dehydrogenase (NAD+) / 3-oxoacyl-[acyl-carrier protein] reductase alpha subunit (HSD17B8, K13370); 17beta-estradiol 17-dehydrogenase / 3beta-hydroxysteroid 3-dehydrogenase (HSD17B7, K13373). Genes: human HSD17B1, HSD17B12, HSD17B2, HSD17B6, HSD17B8, HSD17B7; budding yeast IFA38; Arabidopsis KCR2, KCR1.
* 11beta-Hydroxyandrost-4-ene-3,17-dione => 11beta,17beta-Dihydroxy-4-androsten-3-one. Reaction R08980: 11beta,17beta-Dihydroxy-4-androsten-3-one + NADP+ <=> 11beta-Hydroxyandrost-4-ene-3,17-dione + NADPH + H+ [EC 1.1.1.62]. Catalysed by 17beta-estradiol 17-dehydrogenase (HSD17B1, K00044); 17beta-estradiol 17-dehydrogenase / very-long-chain 3-oxoacyl-CoA reductase (HSD17B12, KAR, K10251); 17beta-estradiol 17-dehydrogenase / 3alpha(17beta)-hydroxysteroid dehydrogenase (NAD+) (HSD17B2, K13368); 17beta-estradiol 17-dehydrogenase / all-trans-retinol dehydrogenase (NAD+) / 3alpha(17beta)-hydroxysteroid dehydrogenase (NAD+) (HSD17B6, K13369); 17beta-estradiol 17-dehydrogenase / 3alpha(17beta)-hydroxysteroid dehydrogenase (NAD+) / 3-oxoacyl-[acyl-carrier protein] reductase alpha subunit (HSD17B8, K13370); 17beta-estradiol 17-dehydrogenase / 3beta-hydroxysteroid 3-dehydrogenase (HSD17B7, K13373). Genes: human HSD17B1, HSD17B12, HSD17B2, HSD17B6, HSD17B8, HSD17B7; budding yeast IFA38; Arabidopsis KCR2, KCR1.
* 17alpha-Hydroxyprogesterone => 17alpha,20alpha-Dihydroxypregn-4-en-3-one. Reaction R03325: 17alpha,20alpha-Dihydroxypregn-4-en-3-one + NADP+ <=> 17alpha-Hydroxyprogesterone + NADPH + H+ [EC 1.1.1.149]. Catalysed by 20alpha/3alpha-hydroxysteroid dehydrogenase / dihydrodiol dehydrogenase (AKR1C1, K00212); 20alpha-hydroxysteroid dehydrogenase (K05295). Genes: human AKR1C1.
* 17alpha-Hydroxyprogesterone => 21-Deoxycortisol. Reaction R03329: 17alpha-Hydroxyprogesterone + 2 Reduced ferredoxin + Oxygen + 2 H+ <=> 21-Deoxycortisol + 2 Oxidized ferredoxin + H2O [EC 1.14.15.4]. Catalysed by steroid 11beta-monooxygenase (CYP11B1, K00497); steroid 11beta-monooxygenase / corticosterone 18-monooxygenase (CYP11B2, K07433). Genes: human CYP11B1, CYP11B2.
* 21-Deoxycortisol => Cortisol. Reaction R02838: 21-Deoxycortisol + [Reduced NADPH---hemoprotein reductase] + Oxygen <=> Cortisol + [Oxidized NADPH---hemoprotein reductase] + H2O [EC 1.14.14.16]. Catalysed by steroid 21-monooxygenase (CYP21A, K00513). Genes: human CYP21A2.
* 21-Deoxycortisol => 11beta-Hydroxyandrost-4-ene-3,17-dione. Reaction R13460: 21-Deoxycortisol + [Reduced NADPH---hemoprotein reductase] + Oxygen <=> 11beta-Hydroxyandrost-4-ene-3,17-dione + Acetate + [Oxidized NADPH---hemoprotein reductase] + H2O [EC 1.14.14.32]. Catalysed by steroid 17alpha-monooxygenase / 17alpha-hydroxyprogesterone deacetylase (CYP17A, K00512). Genes: human CYP17A1.
* 17alpha-Hydroxyprogesterone => Androstenedione. Reaction R08518: 17alpha-Hydroxyprogesterone + [Reduced NADPH---hemoprotein reductase] + Oxygen <=> Androstenedione + Acetate + [Oxidized NADPH---hemoprotein reductase] + H2O [EC 1.14.14.32]. Catalysed by steroid 17alpha-monooxygenase / 17alpha-hydroxyprogesterone deacetylase (CYP17A, K00512). Genes: human CYP17A1.
* Androstenedione => Testololactone. Reaction R01833: Androstenedione + Reduced acceptor + Oxygen <=> Testololactone + Acceptor + H2O [EC 1.14.99.12]. Enzyme: androst-4-ene-3,17-dione monooxygenase.
* Androstenedione => 5beta-Androstane-3,17-dione. Reaction R01835: 5beta-Androstane-3,17-dione + NADP+ <=> H+ + NADPH + Androstenedione [EC 1.3.1.3]. Catalysed by 3-oxo-5-beta-steroid 4-dehydrogenase (AKR1D1, K00251). Genes: human AKR1D1.
* 5beta-Androstane-3,17-dione => Etiocholanolone. Reaction R04309: Etiocholanolone + NAD+ <=> 5beta-Androstane-3,17-dione + NADH + H+ [EC 1.1.1.152, 1.1.1.50]. Catalysed by 3alpha-hydroxysteroid 3-dehydrogenase / chlordecone reductase (AKR1C4, K00037). Genes: human AKR1C4.
* Etiocholanolone => Etiocholan-3alpha-ol-17-one 3-glucuronide. Reaction R04352: Etiocholanolone + UDP-glucuronate <=> Etiocholan-3alpha-ol-17-one 3-glucuronide + UDP [EC 2.4.1.17]. Catalysed by glucuronosyltransferase (UGT, K00699). Genes: human UGT2B11, UGT2A1, UGT2B28, UGT1A10, UGT1A8, UGT1A7, UGT1A6, UGT1A5, UGT1A9, UGT1A4, UGT1A1, UGT1A3, UGT2A2, UGT2B4, UGT2B7, UGT2B10, UGT2B15, UGT2B17, UGT2A3.
* 5beta-Androstane-3,17-dione => Etiocholanolone. Reaction R04310: Etiocholanolone + NADP+ <=> 5beta-Androstane-3,17-dione + NADPH + H+ [EC 1.1.1.50]. Catalysed by 3alpha-hydroxysteroid 3-dehydrogenase / chlordecone reductase (AKR1C4, K00037). Genes: human AKR1C4.
* Androstenedione => 7alpha-Hydroxyandrost-4-ene-3,17-dione. Reaction R01842: Androstenedione + [Reduced NADPH---hemoprotein reductase] + Oxygen <=> 7alpha-Hydroxyandrost-4-ene-3,17-dione + [Oxidized NADPH---hemoprotein reductase] + H2O [EC 1.14.14.1]. Enzyme: unspecific monooxygenase.
* Androstenedione => 11beta-Hydroxyandrost-4-ene-3,17-dione. Reaction R02725: 2 Reduced adrenal ferredoxin + Androstenedione + Oxygen + 2 H+ <=> 11beta-Hydroxyandrost-4-ene-3,17-dione + 2 Oxidized adrenal ferredoxin + H2O [EC 1.14.15.4]. Catalysed by steroid 11beta-monooxygenase (CYP11B1, K00497); steroid 11beta-monooxygenase / corticosterone 18-monooxygenase (CYP11B2, K07433). Genes: human CYP11B1, CYP11B2.
* Androstenedione => 5alpha-Androstane-3,17-dione. Reaction R10242: 5alpha-Androstane-3,17-dione + NADP+ <=> Androstenedione + NADPH + H+ [EC 1.3.1.22]. Catalysed by 3-oxo-5-alpha-steroid 4-dehydrogenase 1 (SRD5A1, K12343); 3-oxo-5-alpha-steroid 4-dehydrogenase 2 (SRD5A2, K12344); 3-oxo-5-alpha-steroid 4-dehydrogenase 3 / polyprenol reductase (SRD5A3, K12345). Genes: human SRD5A1, SRD5A2, SRD5A3; budding yeast DFG10; Arabidopsis AT1G72590, AT2G16530.
* 5alpha-Androstane-3,17-dione => Androsterone. Reaction R02476: Androsterone + NAD+ <=> 5alpha-Androstane-3,17-dione + NADH + H+ [EC 1.1.1.209, 1.1.1.213, 1.1.1.239, 1.1.1.357, 1.1.1.50, 1.1.1.-]. Catalysed by 3alpha-hydroxysteroid 3-dehydrogenase / chlordecone reductase (AKR1C4, K00037); 3alpha-hydroxysteroid 3-dehydrogenase (AKR1C2, K00089); 17beta-estradiol 17-dehydrogenase / all-trans-retinol dehydrogenase (NAD+) / 3alpha(17beta)-hydroxysteroid dehydrogenase (NAD+) (HSD17B6, K13369); 11-cis-retinol dehydrogenase / 3alpha-hydroxysteroid dehydrogenase (RDH5, K00061); retinol dehydrogenase / 3alpha-hydroxysteroid dehydrogenase (DHRS9, K11149). Genes: human AKR1C4, AKR1C1, AKR1C2, HSD17B6, RDH5, DHRS9.
* Androsterone => Androsterone glucuronide. Reaction R02478: Androsterone + UDP-glucuronate <=> Androsterone glucuronide + UDP [EC 2.4.1.17]. Catalysed by glucuronosyltransferase (UGT, K00699). Genes: human UGT2B11, UGT2A1, UGT2B28, UGT1A10, UGT1A8, UGT1A7, UGT1A6, UGT1A5, UGT1A9, UGT1A4, UGT1A1, UGT1A3, UGT2A2, UGT2B4, UGT2B7, UGT2B10, UGT2B15, UGT2B17, UGT2A3.
* 5alpha-Androstane-3,17-dione => Androsterone. Reaction R02477: Androsterone + NADP+ <=> 5alpha-Androstane-3,17-dione + NADPH + H+ [EC 1.1.1.209, 1.1.1.213, 1.1.1.357, 1.1.1.50]. Catalysed by 3alpha-hydroxysteroid 3-dehydrogenase / chlordecone reductase (AKR1C4, K00037); 3alpha-hydroxysteroid 3-dehydrogenase (AKR1C2, K00089). Genes: human AKR1C4, AKR1C1, AKR1C2.
* 5alpha-Androstane-3,17-dione => Dihydrotestosterone. Reaction R13220: 5alpha-Androstane-3,17-dione + NADPH + H+ <=> Dihydrotestosterone + NADP+ [EC 1.1.1.51, 1.1.1.64]. Catalysed by aldo-keto reductase family 1 member C3 (AKR1C3, K04119); testosterone 17beta-dehydrogenase (NADP+) (HSD17B3, K10207). Genes: human AKR1C8, AKR1C3, HSD17B3.
* 5alpha-Androstane-3,17-dione => Dihydrotestosterone. Reaction R13221: 5alpha-Androstane-3,17-dione + NADH + H+ <=> Dihydrotestosterone + NAD+ [EC 1.1.1.51]. Catalysed by aldo-keto reductase family 1 member C3 (AKR1C3, K04119). Genes: human AKR1C8, AKR1C3.
* Cholesterol => Cholesterol sulfate. Reaction R08941: Cholesterol + Sulfate <=> Cholesterol sulfate + H2O [EC 3.1.6.2]. Catalysed by steryl-sulfatase (STS, K01131). Genes: human STS.
* Cholesterol => Cholesterol sulfate. Reaction R08977: Cholesterol + 3'-Phosphoadenylyl sulfate <=> Cholesterol sulfate + Adenosine 3',5'-bisphosphate [EC 2.8.2.14, 2.8.2.2]. Catalysed by alcohol sulfotransferase (SULT2B, K01015). Genes: human SULT2B1.
* 20alpha-Hydroxycholesterol => 17alpha,20alpha-Dihydroxycholesterol. Reaction R04853: 20alpha-Hydroxycholesterol + [Reduced NADPH---hemoprotein reductase] + Oxygen <=> 17alpha,20alpha-Dihydroxycholesterol + [Oxidized NADPH---hemoprotein reductase] + H2O [EC 1.14.14.19]. Catalysed by steroid 17alpha-monooxygenase / 17alpha-hydroxyprogesterone deacetylase (CYP17A, K00512). Genes: human CYP17A1.
